# References for The Bacterial-type Pore-forming Toxin (B-PFT) Family (TC 1.C.75)

Brumbach, K.C., B.D. Eason, and L.K. Anderson. (2007). The Serratia-type hemolysin of Chromobacterium violaceum. FEMS Microbiol. Lett. 267: 243-250.
Cowles, K.N. and H. Goodrich-Blair. (2005). Expression and activity of a Xenorhabdus nematophila haemolysin required for full virulence towards Manduca sexta insects. Cell Microbiol 7: 209-219.
Di Venanzio, G., M. Lazzaro, E.S. Morales, D. Krapf, and E. García Véscovi. (2016). A pore-forming toxin enables Serratia a nonlytic egress from host cells. Cell Microbiol. [Epub: Ahead of Print]
Gentile, G.L., A.S. Rupert, L.I. Carrasco, E.M. Garcia, N.G. Kumar, S.W. Walsh, and K.K. Jefferson. (2020). Identification of a cytopathogenic toxin from. J. Bacteriol. [Epub: Ahead of Print]
Hertle, R. (2005). The family of Serratia type pore forming toxins. Curr. Prot. Pept. Sci. 6: 313-325.
O''Brien, C.K., J.R. Raskin, I. Amankwa Asare, C. Wei, J. Ma, Z.T. McCoy, and K.K. Jefferson. (2023). Identification of the pore-forming and binding domains of the Sneathia vaginalis cytopathogenic toxin A. PLoS One 18: e0284349.
Reboud, E., S. Bouillot, S. Patot, B. Béganton, I. Attrée, and P. Huber. (2017). Pseudomonas aeruginosa ExlA and Serratia marcescens ShlA trigger cadherin cleavage by promoting calcium influx and ADAM10 activation. PLoS Pathog 13: e1006579. [Epub: Ahead of Print]